Cyp2c55 (MGI:MGI:1919332)
GO-CAM causal activity model. Organism: Mus musculus.

Annotated activities:
- Cyp2c55 has arachidonate epoxygenase activity [direct assay: PMID 15102943]
- Cyp2c55 has linoleic acid epoxygenase activity [direct assay: PMID 15102943]
- Cyp2c55 acts causally upstream of or within linoleic acid metabolic process [direct assay: PMID 15102943]
- Cyp2c55 acts causally upstream of or within arachidonate metabolic process [direct assay: PMID 15102943]